Organism: Homo sapiens

Regulation collected from pathway and interaction resources:
- Signalling regulators without a cited paper, each activates [this gene product]: VDR [Wang]
- E2F4 (Transcription factor E2F4) induces transcription of [this gene product] [DoRothEA-A, HTRIdb, PAZAR, RegNetwork, TRED, DoRothEA confidence A; PMID 17531812]
- FOXP3 (Forkhead box protein P3) regulates transcription of [this gene product] [HTRIdb; PMID 20554955]
- Binding partners, no direction known: ARL2BP [HINT, HuRI, IntAct; PMID 33961781, 32296183]; CLASRP [HINT, HuRI, IntAct; PMID 33961781, 32296183]; SFSWAP [HINT, IntAct; PMID 33961781, 34133714]; YWHAG [DOMINO, HINT, HPRD, SPIKE; PMID 15324660, 17353931]

Intercellular roles and location: intracellular

Target: CFAP20
Identifier: Q9Y6A4
Protein name: Cilia- and flagella-associated protein 20